Peptidoglycan-with-L-lysine-pentapeptide (cpd36204) in ModelSEED biochemistry

formula C133H215N16O45P2R, charge -4; SMILES *O[C@H]1[C@H](O)[C@@H](NC(C)=O)[C@H](O[C@H]2[C@H](O[C@H](C)C(=O)N[C@@H](C)C(=O)N[C@H](CCC(=O)N[C@@H](CCCC[NH3+])C(=O)N[C@H](C)C(=O)N[C@H](C)C(=O)[O-])C(=O)[O-])[C@@H](NC(C)=O)[C@H](O[C@H]3[C@H](O)[C@@H](NC(C)=O)[C@H](O[C@H]4[C@H](O[C@H](C)C(=O)N[C@@H](C)C(=O)N[C@H](CCC(=O)N[C@@H](CCCC[NH3+])C(=O)N[C@H](C)C(=O)N[C@H](C)C(=O)[O-])C(=O)[O-])[C@@H](NC(C)=O)[C@@H](OP(=O)([O-])OP(=O)([O-])OC/C=C(/C)CC/C=C(/C)CC/C=C(/C)CC/C=C(/C)CC/C=C(/C)CC/C=C(/C)CC/C=C(/C)CC/C=C(/C)CC/C=C(\C)CC/C=C(\C)CCC=C(C)C)O[C@@H]4CO)O[C@@H]3CO)O[C@@H]2CO)O[C@@H]1CO

Synonyms: a nascent peptidoglycan with (L-alanyl-gamma-D-glutamyl-L-lysyl-D-alanyl-D-alanine) pentapeptide

MetaCyc Peptidoglycan-with-L-lysine-pentapeptide

Formed in:
- GlcNAc-(1->4)-MurNAc(oyl-L-Ala-gamma-D-Glu-L-Lys-D-Ala-D-Ala)-diphosphoundecaprenol + Peptidoglycan-with-L-lysine-pentapeptide <=> Bactoprenyl diphosphate + Peptidoglycan-with-L-lysine-pentapeptide (rxn60838)